MNXR136257: isotetradecanoyl-CDPdiacylglycerol:sn-glycerol-3-phosphate 3-phosphatidyltransferase

Reaction: CMP (MNXM1103302) + Diisotetradecanoylphosphatidylglycerophosphate (MNXM11398) = sn-glycerol 3-phosphate (MNXM66) + CDP-1,2-diisotetradecanoylglycerol (MNXM8382)
Not balanced or not checked.
Compounds:
- CMP (MNXM1103302; chebi:60377), C9H12N3O8P, charge -2, SMILES NC1=NC(=O)N([C@@H]2O[C@H](COP(=O)([O-])[O-])[C@@H](O)[C@H]2O)C=C1
- Diisotetradecanoylphosphatidylglycerophosphate (MNXM11398; seedM:cpd15718)
- sn-glycerol 3-phosphate (MNXM66; chebi:57597), C3H7O6P, charge -2, SMILES O=P([O-])([O-])OC[C@H](O)CO
- CDP-1,2-diisotetradecanoylglycerol (MNXM8382; seedM:cpd15685)
EC numbers: 2.7.8.5 (CDP-diacylglycerol--glycerol-3-phosphate 1-phosphatidyltransferase)

The same reaction in each source database:
- ModelSEED rxn10261 (isotetradecanoyl-CDPdiacylglycerol:sn-glycerol-3-phosphate 3-phosphatidyltransferase): Glycerol-3-phosphate + CDP-1,2-diisotetradecanoylglycerol = CMP + Diisotetradecanoylphosphatidylglycerophosphate
